fatty acid beta-oxidation (peroxisome)
Source: HumanCyc, through Pathway Commons. Organism: Homo sapiens.
Pathway Commons derived these pairs by rule from the database's reactions. Any PMIDs belong to those reactions, and may not test the pair.

Relations between its molecules:
- ACAA1 catalyses a step that precedes the step catalysed by ACAA2 [PMID 18371312]; ACOX1 [PMID 1047780, 1679347, 6766863, 7775433, 7876265, 7923814 and 13 more]; ACOX2 [PMID 6766863, 7775433, 8387517, 10407780, 11330072, 12054595]; ACOX3 [PMID 1047780, 6766863, 7775433, 7923814, 8973539, 9568246 and 6 more]; ACSBG1, ACSBG2; ACSL6 [PMID 15655248]; HADHB [PMID 3597357, 4062874, 7639525, 8824301, 10502673]; SCP2 [PMID 1679347, 1703300, 7487879, 7649996, 7775433, 7923814 and 13 more]; SLC27A2 [PMID 7649996, 7775433, 7923814, 8584017, 9568246, 9784915 and 14 more].
- ACAA2 catalyses a step that precedes the step catalysed by ACAA1 [PMID 3597357, 4062874, 9469587, 9819701, 10407780, 10502673 and 1 more]; ACOX1 [PMID 1047780, 7775433, 7923814, 8973539, 9568246, 9920399 and 7 more]; ACOX2 [PMID 8387517, 18371312]; ACOX3 [PMID 18371312].
- ACOX1 catalyses a step that precedes the step catalysed by ECHS1 [PMID 1047780, 1121275, 1730577, 1912723, 7318031, 7649996 and 16 more]; EHHADH [PMID 486181, 1651711, 6798973, 7876265, 8902629, 9089413 and 5 more]; HADHA [PMID 17458872]; HSD17B4 [PMID 486181, 1651711, 6798973, 7775433, 7876265, 8656081 and 15 more].
- ACOX2 catalyses a step that precedes the step catalysed by ECHS1 [PMID 1121275, 8387517]; EHHADH [PMID 8387517, 15060085, 20167786]; HADHA [PMID 8387517]; HSD17B4 [PMID 8387517, 8902629, 8943006, 9089413, 9271077, 10709654 and 3 more].
- ACOX3 catalyses a step that precedes the step catalysed by ECHS1 [PMID 1121275]; EHHADH [PMID 15060085, 20167786]; HADHA; HSD17B4 [PMID 7775433, 8387517, 8902629, 8943006, 8973539, 9089413 and 7 more].
- Each of ACSBG1, ACSBG2, ACSL6 catalyses a step that precedes the step catalysed by ACOX1 [PMID 17458872]; ACOX2 [PMID 8387517]; ACOX3.
- ECHS1 catalyses a step that precedes the step catalysed by EHHADH [PMID 1121275, 15060085, 20167786]; HADHA [PMID 1121275]; HADH [PMID 1121275, 2817332, 4452359, 6137188, 7558027, 7567999 and 27 more]; HSD17B10 [PMID 1121275, 4452359, 6137188, 7558027, 7567999, 7649996 and 26 more].
- EHHADH catalyses a step that precedes the step catalysed by ACAA1 [PMID 486181, 1651711, 1679347, 6766863, 6798973, 7487879 and 25 more]; ACAA2 [PMID 15060085, 18371312, 20167786]; HADHA, HADHB [PMID 15060085, 20167786]; HADH [PMID 2817332, 10231530, 15060085, 20167786]; HSD17B10 [PMID 9553139, 15060085, 20167786]; SCP2 [PMID 1679347, 1703300, 7487879, 8188243, 10706581, 11591435 and 4 more].
- HADH catalyses a step that precedes the step catalysed by ACAA1 [PMID 2817332, 3597357, 4062874, 6766863, 7567999, 7946524 and 4 more]; ACAA2 [PMID 2817332, 3597357, 4062874, 7567999, 7649996, 7775433 and 21 more]; HADHB [PMID 1550553, 2817332, 3597357, 4062874, 7558027, 7567999 and 27 more]; SCP2 [PMID 2817332, 10231530, 10706581].
- HADHA catalyses a step that precedes the step catalysed by ACAA1 [PMID 6766863, 11330072]; ACAA2 [PMID 1550553, 4721607, 8241273, 18371312]; EHHADH [PMID 15060085, 20167786]; HADHB; HADH [PMID 2817332, 10231530]; HSD17B10 [PMID 9553139]; SCP2 [PMID 10706581].
- HADHB catalyses a step that precedes the step catalysed by ACAA1 [PMID 3597357, 4062874, 9469587, 9819701, 10407780, 10502673]; ACOX1 [PMID 1047780, 7639525, 7775433, 7923814, 8973539, 9568246 and 7 more]; ACOX2 [PMID 7639525, 8387517]; ACOX3 [PMID 7639525].
- HSD17B10 catalyses a step that precedes the step catalysed by ACAA1 [PMID 6766863, 7567999, 7946524, 9553139, 11330072, 11969204]; ACAA2 [PMID 7567999, 7649996, 7775433, 7846063, 7923814, 7946524 and 15 more]; HADHB [PMID 7558027, 7567999, 7649996, 7775433, 7846063, 7923814 and 20 more]; SCP2 [PMID 9553139, 10706581].
- HSD17B4 catalyses a step that precedes the step catalysed by ACAA1 [PMID 486181, 1651711, 1679347, 3821403, 6766863, 6798973 and 44 more]; ACAA2 [PMID 7567999, 7649996, 7775433, 7846063, 7923814, 7946524 and 16 more]; HADHB [PMID 7567999, 7649996, 7775433, 7846063, 7923814, 7946524 and 16 more]; SCP2 [PMID 1679347, 1703300, 7487879, 8188243, 8656081, 8902629 and 12 more].
- SCP2 catalyses a step that precedes the step catalysed by ACAA1 [PMID 1679347, 1703300, 3597357, 3821403, 4062874, 7487879 and 31 more]; ACOX1 [PMID 3821403, 7876265, 9827430, 10706581, 10709653, 11124748 and 10 more]; ACOX2 [PMID 8387517, 10706581]; ACOX3 [PMID 1679347, 7487879, 8188243, 10706581, 11591435, 12814641 and 1 more].
- SLC27A2 catalyses a step that precedes the step catalysed by ACOX1 [PMID 1047780, 3821403, 7649996, 7876265, 8973539, 9271077 and 25 more]; ACOX2 [PMID 7649996, 8387517, 9271077, 9784915, 9862787, 10198260 and 4 more]; ACOX3 [PMID 1047780, 1679347, 7487879, 7649996, 8188243, 8973539 and 17 more].
- (S)-3-hydroxyacyl-CoA is consumed under control of EHHADH [PMID 15060085, 20167786]; HADHA; HADH [PMID 2817332, 10231530]; HSD17B10 [PMID 9553139].
- (R)-3-hydroxyacyl-CoA is consumed under control of HSD17B4 [PMID 9089413, 20558530].
- 3-oxo-fatty acyl-CoA is consumed under control of ACAA1 [PMID 6766863, 11330072]; ACAA2 [PMID 18371312]; HADHB; SCP2 [PMID 10706581].
- trans-2-enoyl-CoA is consumed under control of ECHS1 [PMID 1121275]; EHHADH [PMID 15060085, 20167786]; HADHA; HSD17B4 [PMID 8902629, 9089413].
- coenzyme A(4-) is consumed under control of ACAA1 [PMID 1679347, 3821403, 6766863, 7487879, 7649996, 7775433 and 30 more]; ACAA2 [PMID 7649996, 7775433, 7923814, 8584017, 9469587, 9568246 and 10 more]; ACSBG1 [PMID 10954726, 12975357, 16371355]; ACSBG2 [PMID 10954726, 12975357, 16371355, 16868315, 17762044]; ACSL6 [PMID 10548543, 15655248, 17379924, 17681178]; HADHB [PMID 1550553, 7639525, 7649996, 7775433, 7923814, 8584017 and 11 more]; SCP2 [PMID 1703300, 8656081, 9245689, 10706581, 11734571, 12543708 and 1 more]; SLC27A2 [PMID 9784915, 10198260, 10479480, 10675551, 10749848, 11060359 and 10 more].
- 2,3,4-saturated fatty acyl CoA(4-) is consumed under control of ACOX1 [PMID 17458872]; ACOX2 [PMID 8387517]; ACOX3.
- 2,3,4-saturated fatty acid(1-) is consumed under control of ACSBG1, ACSBG2, ACSL6; SLC27A2 [PMID 10198260].
- (S)-3-hydroxyacyl-CoA is used to produce 3-oxo-fatty acyl-CoA.
- (R)-3-hydroxyacyl-CoA is used to produce 3-oxo-fatty acyl-CoA [PMID 20558530]; trans-2-enoyl-CoA [PMID 17898086, 18554506].
- 3-oxo-fatty acyl-CoA is used to produce 2,3,4-saturated fatty acyl CoA(4-), acetyl-CoA(4-).
- trans-2-enoyl-CoA is used to produce (R)-3-hydroxyacyl-CoA, (S)-3-hydroxyacyl-CoA.
- coenzyme A(4-) is used to produce adenosine 5'-monophosphate(2-) [PMID 3705620, 5862532, 7061490, 7061494, 10198260, 10434065 and 28 more]; acetyl-CoA(4-) [PMID 238571, 676035, 1121274, 1127438, 1358203, 1371749 and 117 more]; 2,3,4-saturated fatty acyl CoA(4-).
- 2,3,4-saturated fatty acyl CoA(4-) is used to produce hydrogen peroxide, trans-2-enoyl-CoA.
- 2,3,4-saturated fatty acid(1-) is used to produce 2,3,4-saturated fatty acyl CoA(4-), adenosine 5'-monophosphate(2-).
- ACAA1 controls production of acetyl-CoA(4-) [PMID 1679347, 3821403, 6766863, 7487879, 7649996, 7775433 and 29 more]; 2,3,4-saturated fatty acyl CoA(4-) [PMID 6766863, 11330072].
- ACAA2 controls production of acetyl-CoA(4-) [PMID 7649996, 7775433, 7923814, 9469587, 9568246, 9819701 and 9 more]; 2,3,4-saturated fatty acyl CoA(4-) [PMID 18371312].
- ACOX1 controls production of hydrogen peroxide [PMID 3821403, 7649996, 7775433, 7876265, 8159712, 8656081 and 24 more]; trans-2-enoyl-CoA [PMID 17458872].
- ACOX2 controls production of hydrogen peroxide [PMID 7649996, 7775433, 8387517, 8943006, 9271077, 9862787 and 7 more]; trans-2-enoyl-CoA [PMID 8387517].
- ACOX3 controls production of hydrogen peroxide [PMID 1679347, 7487879, 7649996, 7775433, 8188243, 8387517 and 12 more]; trans-2-enoyl-CoA.
- Each of ACSBG1, ACSBG2 controls production of adenosine 5'-monophosphate(2-) [PMID 10954726, 12975357, 16371355]; 2,3,4-saturated fatty acyl CoA(4-).
- ACSL6 controls production of adenosine 5'-monophosphate(2-) [PMID 10548543, 15655248, 17379924, 17681178]; 2,3,4-saturated fatty acyl CoA(4-).
- ECHS1 controls production of (S)-3-hydroxyacyl-CoA [PMID 1121275].
- EHHADH controls production of (S)-3-hydroxyacyl-CoA, 3-oxo-fatty acyl-CoA [PMID 15060085, 20167786].
- HADH controls production of 3-oxo-fatty acyl-CoA [PMID 2817332, 10231530].
- HADHA controls production of (S)-3-hydroxyacyl-CoA, 3-oxo-fatty acyl-CoA.
- HADHB controls production of acetyl-CoA(4-) [PMID 1550553, 7649996, 7775433, 7923814, 9469587, 9568246 and 9 more]; 2,3,4-saturated fatty acyl CoA(4-) [PMID 7639525].
- HSD17B10 controls production of 3-oxo-fatty acyl-CoA [PMID 9553139].
- HSD17B4 controls production of (R)-3-hydroxyacyl-CoA [PMID 8902629, 9089413]; 3-oxo-fatty acyl-CoA [PMID 9089413, 20558530].
- SCP2 controls production of 2,3,4-saturated fatty acyl CoA(4-), acetyl-CoA(4-) [PMID 10706581].
- SLC27A2 controls production of adenosine 5'-monophosphate(2-) [PMID 10198260, 10479480, 10749848, 11980911, 21683154, 27892461]; 2,3,4-saturated fatty acyl CoA(4-) [PMID 10198260].
- 3-oxo-fatty acyl-CoA reacts with coenzyme A(4-).
- coenzyme A(4-) reacts with 2,3,4-saturated fatty acid(1-).

Genes (17): ACAA1, ACAA2, ACOX1, ACOX2, ACOX3, ACSBG1, ACSBG2, ACSL6, ECHS1, EHHADH, HADH, HADHA, HADHB, HSD17B10, HSD17B4, SCP2, SLC27A2
Small molecules (10): (R)-3-hydroxyacyl-CoA; (S)-3-hydroxyacyl-CoA; 2,3,4-saturated fatty acid(1-); 2,3,4-saturated fatty acyl CoA(4-); 3-oxo-fatty acyl-CoA; acetyl-CoA(4-); adenosine 5'-monophosphate(2-); coenzyme A(4-); hydrogen peroxide; trans-2-enoyl-CoA